A KEGG ortholog group

[Pathways]
IgSF CAM signaling (map04517)
Cholinergic synapse (map04725)

[Diseases]
Early infantile epileptic encephalopathy (H00606)
Benign familial neonatal seizure (H00806)

[Functional classification]
KEGG Orthology (KO) > Brite Hierarchies > Protein families: signaling and cellular processes > Ion channels
Ion channels > Voltage-gated cation channels > Potassium channel, voltage-gated (Kv)

Name of this ortholog: potassium voltage-gated channel KQT-like subfamily member 2
KEGG ortholog K04927
Symbol: KCNQ2, KV7.2

[Genes in model organisms]
Homo sapiens (human): KCNQ2
Mus musculus (house mouse): Kcnq2
Rattus norvegicus (rat): Kcnq2
Danio rerio (zebrafish): kcnq2b

[Cross-references]
GO: 0005251
TC: 1.A.1.15.2

[References]
King CH et al. Kv7.2 regulates the function of peripheral sensory neurons. J Comp Neurol 522:3262-80 (2014) doi:10.1002/cne.23595
